Reaction: 3-hydroxy-(7Z)-decenoyl-CoA + NAD(+) = 3-oxo-(7Z)-decenoyl-CoA + NADH
Not balanced or not checked.
Compounds:
- 3-hydroxy-(7Z)-decenoyl-CoA (MNXM1091768; biggM:3hdc7coa)
- NAD(+) (MNXM8; chebi:57540), C21H26N7O14P2, charge -1, SMILES NC(=O)C1=CC=C[N+]([C@@H]2O[C@H](COP(=O)([O-])OP(=O)([O-])OC[C@H]3O[C@@H](N4C=NC5=C4N=CN=C5N)[C@H](O)[C@@H]3O)[C@@H](O)[C@H]2O)=C1
- 3-oxo-(7Z)-decenoyl-CoA (MNXM1091865; biggM:3odc7coa)
- NADH (MNXM10; chebi:57945), C21H27N7O14P2, charge -2, SMILES NC(=O)C1=CN([C@@H]2O[C@H](COP(=O)([O-])OP(=O)([O-])OC[C@H]3O[C@@H](N4C=NC5=C4N=CN=C5N)[C@H](O)[C@@H]3O)[C@@H](O)[C@H]2O)C=CC1

The same reaction in each source database:
- BiGG: H+ + Nicotinamide adenine dinucleotide - reduced + 3-oxo-(7Z)-decenoyl-CoA = Nicotinamide adenine dinucleotide + 3-hydroxy-(7Z)-decenoyl-CoA

Names: 3-hydroxacyl-CoA dehydrogenase (10:1 3-hydroxy-(7Z))

Source identifiers: BiGG HADH101_3H7Z_m, BiGG HADH101_3H7Z_x
MetaNetX MNXR158032
